Sodium Fluoride (part 2 of 2)
Homo sapiens, Comparative Toxicogenomics Database, MeSH D012969

- Potassium Iodide inhibits the reaction [Sodium Fluoride results in increased splicing of XBP1 mRNA] (PMID 24231001)

Effects on cell and tissue processes:
- Colforsin promotes the reaction [Sodium Fluoride results in increased activation of adenylate cyclase activity], in Thyroid Gland, Subcellular Fractions, Cell Membrane (PMID 2986305)
- Sodium Fluoride promotes the reaction [Colforsin results in increased activation of adenylate cyclase activity], in Thyroid Gland, Subcellular Fractions, Cell Membrane (PMID 2986305)
- Sodium Fluoride promotes the reaction [TSHB protein results in increased activation of adenylate cyclase activity], in Thyroid Gland, Subcellular Fractions, Cell Membrane (PMID 2986305)
- Sodium Fluoride results in increased activation of adenylate cyclase activity, in Thyroid Gland, Subcellular Fractions, Cell Membrane (PMID 2986305)
- [Sodium Fluoride results in increased abundance of Fluorides] which results in increased alkaline phosphatase activity, in Bone and Bones, Cell Line, Tumor, Extracellular Fluid (PMID 39012504)
- protocatechuic acid methyl ester inhibits the reaction [Sodium Fluoride results in increased apoptotic process], in Lung, Cell Line, Tumor (PMID 28012895)
- [Sodium Fluoride co-treated with Potassium Iodide] results in increased apoptotic process, in Thyroid Gland, Epithelial Cells, Cell Line (PMID 24231001)
- Sodium Fluoride results in increased apoptotic process, in Thyroid Gland, Epithelial Cells, Cell Line (PMID 24231001)
- Sodium Fluoride results in increased apoptotic process, in Lung, Cell Line, Tumor (PMID 28012895)
- SIRT3 protein inhibits the reaction [[[Sodium Fluoride results in increased abundance of Fluorides] which affects ATP metabolic process] which results in decreased abundance of Adenosine Triphosphate], in Neurons, Cell Line, Tumor, Mitochondria (PMID 34780879)
- [Sodium Fluoride results in increased abundance of Fluorides] which affects ATP metabolic process, in Neurons, Cell Line, Tumor, Mitochondria (PMID 34780879)
- [[Sodium Fluoride results in increased abundance of Fluorides] which affects ATP metabolic process] which results in decreased abundance of Adenosine Triphosphate, in Neurons, Cell Line, Tumor, Mitochondria (PMID 34780879)
- Acetylcysteine inhibits the reaction [Sodium Fluoride affects calcium ion homeostasis], in Lung, Cell Line, Tumor (PMID 28012895)
- protocatechuic acid methyl ester inhibits the reaction [Sodium Fluoride affects calcium ion homeostasis], in Lung, Cell Line, Tumor (PMID 28012895)
- Sodium Fluoride affects calcium ion homeostasis, in Lung, Cell Line, Tumor (PMID 28012895)
- protocatechuic acid methyl ester inhibits the reaction [Sodium Fluoride results in increased cell death], in Lung, Cell Line, Tumor (PMID 28012895)
- Sodium Fluoride results in increased cell death, in Lung, Cell Line, Tumor (PMID 28012895)
- Sodium Fluoride results in increased cell differentiation, in Bone and Bones, Cell Line, Tumor (PMID 34942272)
- protocatechuic acid methyl ester inhibits the reaction [Sodium Fluoride results in decreased cell population proliferation], in Lung, Cell Line, Tumor (PMID 28012895)
- [Sodium Fluoride co-treated with Potassium Iodide] results in decreased cell population proliferation, in Thyroid Gland, Epithelial Cells, Cell Line (PMID 24231001)
- Sodium Fluoride results in decreased cell population proliferation, in Thyroid Gland, Epithelial Cells, Cell Line (PMID 24231001)
- Sodium Fluoride results in decreased cell population proliferation, in Lung, Cell Line, Tumor (PMID 28012895)
- Sodium Fluoride results in increased cellular metabolic process, in Bone and Bones, Cell Line, Tumor (PMID 34942272)
- Sodium Fluoride results in decreased cellular response to arsenic-containing substance, in Umbilical Veins, Human Umbilical Vein Endothelial Cells, Cells, Cultured (PMID 27750169)
- 2-(2-amino-3-methoxyphenyl)-4H-1-benzopyran-4-one inhibits the reaction [Sodium Fluoride results in decreased dendritic spine development], in Neurons, Cell Line, Tumor (PMID 30130557)
- Sodium Fluoride results in decreased dendritic spine development, in Neurons, Cell Line, Tumor (PMID 30130557)
- [Sodium Fluoride results in decreased estradiol secretion] which results in decreased secretion of and results in decreased abundance of Estradiol, in Granulosa Cells, Cell Line, Tumor (PMID 38342390)
- [Sodium Fluoride affects estrogen metabolic process] which results in decreased secretion of and results in decreased abundance of Estradiol, in Granulosa Cells, Cell Line, Tumor (PMID 38342390)
- Acetylcysteine inhibits the reaction [Sodium Fluoride results in decreased glutathione biosynthetic process], in Lung, Cell Line, Tumor (PMID 28012895)
- protocatechuic acid methyl ester inhibits the reaction [Sodium Fluoride results in decreased glutathione biosynthetic process], in Lung, Cell Line, Tumor (PMID 28012895)
- Sodium Fluoride results in decreased glutathione biosynthetic process, in Lung, Cell Line, Tumor (PMID 28012895)
- Acetylcysteine inhibits the reaction [Sodium Fluoride results in decreased glutathione peroxidase activity], in Lung, Cell Line, Tumor (PMID 28012895)
- protocatechuic acid methyl ester inhibits the reaction [Sodium Fluoride results in decreased glutathione peroxidase activity], in Lung, Cell Line, Tumor (PMID 28012895)
- SIRT3 protein inhibits the reaction [[Sodium Fluoride results in increased abundance of Fluorides] which results in decreased glutathione peroxidase activity], in Neurons, Cell Line, Tumor (PMID 34780879)
- Sodium Fluoride results in decreased glutathione peroxidase activity, in Lung, Cell Line, Tumor (PMID 28012895)
- [Sodium Fluoride results in increased abundance of Fluorides] which results in decreased glutathione peroxidase activity, in Neurons, Cell Line, Tumor (PMID 34780879)
- [Vortioxetine results in decreased homotypic cell-cell adhesion] which results in increased transport of Sodium Fluoride, in Placenta, Cell Line, Tumor (PMID 38043629)
- [Vortioxetine results in decreased homotypic cell-cell adhesion] which results in increased transport of Sodium Fluoride, in Human Umbilical Vein Endothelial Cells (PMID 38043629)
- Acetylcysteine inhibits the reaction [Sodium Fluoride results in increased lipid catabolic process], in Lung, Cell Line, Tumor (PMID 28012895)
- protocatechuic acid methyl ester inhibits the reaction [Sodium Fluoride results in increased lipid catabolic process], in Lung, Cell Line, Tumor (PMID 28012895)
- Sodium Fluoride results in increased lipid catabolic process, in Lung, Cell Line, Tumor (PMID 28012895)
- Sodium Fluoride results in increased lipid oxidation, in Umbilical Veins, Human Umbilical Vein Endothelial Cells, Cells, Cultured (PMID 27750169)
- [Sodium Fluoride results in increased lipid oxidation] which results in increased abundance of Malondialdehyde, in Umbilical Veins, Human Umbilical Vein Endothelial Cells, Cells, Cultured (PMID 27750169)
- SIRT3 protein inhibits the reaction [[Sodium Fluoride results in increased abundance of Fluorides] which results in decreased NADH dehydrogenase (ubiquinone) activity], in Neurons, Cell Line, Tumor, Mitochondria (PMID 34780879)
- [Sodium Fluoride results in increased abundance of Fluorides] which results in decreased NADH dehydrogenase (ubiquinone) activity, in Neurons, Cell Line, Tumor, Mitochondria (PMID 34780879)
- Sodium Fluoride results in increased NADPH oxidation, in Umbilical Veins, Human Umbilical Vein Endothelial Cells, Cells, Cultured (PMID 27750169)
- [Sodium Fluoride results in increased NADPH oxidation] which results in increased chemical synthesis of Reactive Oxygen Species, in Umbilical Veins, Human Umbilical Vein Endothelial Cells, Cells, Cultured (PMID 27750169)
- [Sodium Fluoride results in increased positive regulation of cellular response to gamma radiation] which results in increased negative regulation of G1/S transition of mitotic cell cycle, in Lymphocytes, Cells, Cultured (PMID 28962382)
- Sodium Fluoride results in increased positive regulation of apoptotic DNA fragmentation, in K562 Cells (PMID 28962382)
- Sodium Fluoride results in increased positive regulation of apoptotic DNA fragmentation, in Neuroglia, Cell Line, Tumor (PMID 28962382)
- [Sodium Fluoride results in increased positive regulation of cellular response to gamma radiation] which results in increased positive regulation of apoptotic process, in Neuroglia, Cell Line, Tumor (PMID 28962382)
- Sodium Fluoride results in increased positive regulation of canonical Wnt signaling pathway, in Osteoblasts (PMID 33982124)
- Decitabine inhibits the reaction [Sodium Fluoride results in increased positive regulation of cell population proliferation], in Osteoblasts, Cells, Cultured (PMID 30259626)
- Sodium Fluoride results in increased positive regulation of cell population proliferation, in Osteoblasts, Cells, Cultured (PMID 30259626)
- Sodium Fluoride results in increased positive regulation of cellular response to gamma radiation, in Lymphocytes, Cells, Cultured (PMID 28962382)
- Sodium Fluoride results in increased positive regulation of cellular response to gamma radiation, in K562 Cells (PMID 28962382)
- Sodium Fluoride results in increased positive regulation of cellular response to gamma radiation, in Neuroglia, Cell Line, Tumor (PMID 28962382)
- [Sodium Fluoride results in increased positive regulation of cellular response to gamma radiation] which results in increased positive regulation of mitochondrial depolarization, in K562 Cells (PMID 28962382)
- Decitabine inhibits the reaction [Sodium Fluoride results in increased positive regulation of G1/S transition of mitotic cell cycle], in Osteoblasts, Cells, Cultured (PMID 30259626)
- Sodium Fluoride results in increased positive regulation of G1/S transition of mitotic cell cycle, in Osteoblasts, Cells, Cultured (PMID 30259626)
- Sodium Fluoride results in increased positive regulation of inflammatory response, in Umbilical Veins, Human Umbilical Vein Endothelial Cells, Cells, Cultured (PMID 27750169)
- Sodium Fluoride results in increased positive regulation of lipid metabolic process, in Human Umbilical Vein Endothelial Cells (PMID 37121536)
- Sodium Fluoride results in increased positive regulation of mitochondrial depolarization, in K562 Cells (PMID 28962382)
- Sodium Fluoride results in decreased positive regulation of nitric oxide biosynthetic process, in Umbilical Veins, Human Umbilical Vein Endothelial Cells, Cells, Cultured (PMID 27750169)
- MIRLET7C inhibits the reaction [Sodium Fluoride results in increased positive regulation of osteoblast proliferation], in Osteoblasts (PMID 33982124)
- Sodium Fluoride results in increased positive regulation of osteoblast proliferation, in Osteoblasts (PMID 33982124)
- Sodium Fluoride results in increased positive regulation of reactive oxygen species biosynthetic process, in Umbilical Veins, Human Umbilical Vein Endothelial Cells, Cells, Cultured (PMID 27750169)
- [Rivastigmine co-treated with Sodium Fluoride] results in increased prostaglandin biosynthetic process, in THP-1 Cells, Macrophages (PMID 29777723)
- Acetylcysteine inhibits the reaction [Sodium Fluoride results in increased protein oxidation], in Lung, Cell Line, Tumor (PMID 28012895)
- protocatechuic acid methyl ester inhibits the reaction [Sodium Fluoride results in increased protein oxidation], in Lung, Cell Line, Tumor (PMID 28012895)
- Sodium Fluoride results in increased protein oxidation, in Lung, Cell Line, Tumor (PMID 28012895)
- Acetylcysteine inhibits the reaction [Sodium Fluoride results in increased reactive oxygen species biosynthetic process], in Lung, Cell Line, Tumor (PMID 28012895)
- protocatechuic acid methyl ester inhibits the reaction [Sodium Fluoride results in increased reactive oxygen species biosynthetic process], in Lung, Cell Line, Tumor (PMID 28012895)
- Sodium Fluoride results in increased reactive oxygen species biosynthetic process, in Lung, Cell Line, Tumor (PMID 28012895)
- 1,2-bis(2-aminophenoxy)ethane N,N,N',N'-tetraacetic acid acetoxymethyl ester affects the reaction [Sodium Fluoride affects reactive oxygen species metabolic process], in Brain, Neurons, Cell Line, Tumor (PMID 21786382)
- Acetylcysteine inhibits the reaction [Sodium Fluoride affects reactive oxygen species metabolic process], in Brain, Neurons, Cell Line, Tumor (PMID 21786382)
- SIRT3 protein affects the reaction [[[Sodium Fluoride results in increased abundance of Fluorides] which affects reactive oxygen species metabolic process] which affects the abundance of Reactive Oxygen Species], in Bone and Bones, Cell Line, Tumor, Mitochondria (PMID 39012504)
- SIRT3 protein affects the reaction [[[Sodium Fluoride results in increased abundance of Fluorides] which affects reactive oxygen species metabolic process] which affects the abundance of Reactive Oxygen Species], in Bone and Bones, Cell Line, Tumor, Intracellular Space (PMID 39012504)
- SIRT3 protein inhibits the reaction [[[Sodium Fluoride results in increased abundance of Fluorides] which affects reactive oxygen species metabolic process] which results in increased abundance of Reactive Oxygen Species], in Neurons, Cell Line, Tumor, Mitochondria (PMID 34780879)
- SOD2 protein affects the reaction [[[Sodium Fluoride results in increased abundance of Fluorides] which affects reactive oxygen species metabolic process] which affects the abundance of Reactive Oxygen Species], in Bone and Bones, Cell Line, Tumor, Mitochondria (PMID 39012504)
- SOD2 protein affects the reaction [[[Sodium Fluoride results in increased abundance of Fluorides] which affects reactive oxygen species metabolic process] which affects the abundance of Reactive Oxygen Species], in Bone and Bones, Cell Line, Tumor, Intracellular Space (PMID 39012504)
- Sodium Fluoride affects reactive oxygen species metabolic process, in Brain, Neurons, Cell Line, Tumor (PMID 21786382)
- [Sodium Fluoride results in increased abundance of Fluorides] which affects reactive oxygen species metabolic process, in Neurons, Cell Line, Tumor, Mitochondria (PMID 34780879)
- [Sodium Fluoride results in increased abundance of Fluorides] which affects reactive oxygen species metabolic process, in Bone and Bones, Cell Line, Tumor (PMID 39012504)
- [[Sodium Fluoride results in increased abundance of Fluorides] which affects reactive oxygen species metabolic process] which affects the abundance of Reactive Oxygen Species, in Bone and Bones, Cell Line, Tumor, Mitochondria (PMID 39012504)
- [[Sodium Fluoride results in increased abundance of Fluorides] which affects reactive oxygen species metabolic process] which affects the abundance of Reactive Oxygen Species, in Bone and Bones, Cell Line, Tumor, Intracellular Space (PMID 39012504)
- [[Sodium Fluoride results in increased abundance of Fluorides] which affects reactive oxygen species metabolic process] which results in increased abundance of Reactive Oxygen Species, in Neurons, Cell Line, Tumor, Mitochondria (PMID 34780879)
- Sodium Fluoride results in increased reactive oxygen species metabolic process, in Macrophages, Cell Line (PMID 26119525)
- Cyclosporine inhibits the reaction [Sodium Fluoride affects regulation of mitochondrial membrane potential], in Lung, Cell Line, Tumor (PMID 28012895)
- protocatechuic acid methyl ester inhibits the reaction [Sodium Fluoride affects regulation of mitochondrial membrane potential], in Lung, Cell Line, Tumor (PMID 28012895)
- SIRT3 protein inhibits the reaction [[Sodium Fluoride results in increased abundance of Fluorides] which affects regulation of mitochondrial membrane potential], in Neurons, Cell Line, Tumor, Mitochondria (PMID 34780879)
- Sodium Fluoride affects regulation of mitochondrial membrane potential, in Lung, Cell Line, Tumor (PMID 28012895)
- [Sodium Fluoride results in increased abundance of Fluorides] which affects regulation of mitochondrial membrane potential, in Neurons, Cell Line, Tumor, Mitochondria (PMID 34780879)
- [[costunolide affects regulation of vascular permeability] which results in decreased transepithelial transport] which results in decreased transport of Sodium Fluoride, in Microvessels, Endothelial Cells (PMID 37683593)
- [costunolide affects regulation of vascular permeability] which results in decreased transport of Sodium Fluoride, in Microvessels, Endothelial Cells (PMID 37683593)
- [[parthenolide affects regulation of vascular permeability] which results in decreased transepithelial transport] which results in decreased transport of Sodium Fluoride, in Microvessels, Endothelial Cells (PMID 37683593)
- [parthenolide affects regulation of vascular permeability] which results in decreased transport of Sodium Fluoride, in Microvessels, Endothelial Cells (PMID 37683593)
- 1,2-bis(2-aminophenoxy)ethane N,N,N',N'-tetraacetic acid acetoxymethyl ester affects the reaction [Sodium Fluoride affects sequestering of calcium ion], in Brain, Neurons, Cell Line, Tumor (PMID 21786382)
- Sodium Fluoride affects sequestering of calcium ion, in Brain, Neurons, Cell Line, Tumor (PMID 21786382)
- Acetylcysteine inhibits the reaction [Sodium Fluoride results in decreased superoxide dismutase activity], in Lung, Cell Line, Tumor (PMID 28012895)
- protocatechuic acid methyl ester inhibits the reaction [Sodium Fluoride results in decreased superoxide dismutase activity], in Lung, Cell Line, Tumor (PMID 28012895)
- Sodium Fluoride results in decreased superoxide dismutase activity, in Lung, Cell Line, Tumor (PMID 28012895)
- [costunolide affects transport across blood-brain barrier] which results in decreased transport of Sodium Fluoride, in Microvessels, Endothelial Cells (PMID 37683593)
- [parthenolide affects transport across blood-brain barrier] which results in decreased transport of Sodium Fluoride, in Microvessels, Endothelial Cells (PMID 37683593)
- protocatechuic acid methyl ester inhibits the reaction [Sodium Fluoride results in decreased wound healing, spreading of cells], in Lung, Cell Line, Tumor (PMID 28012895)
- Sodium Fluoride results in decreased wound healing, spreading of cells, in Lung, Cell Line, Tumor (PMID 28012895)
